PITHD1: pathway-derived functional interactions
Reactome functional interaction network. Organism: Homo sapiens.

- PITHD1 is acted on by [expression control] GATA1, TAL1.